Drug: Alglucosidase alfa (USAN/INN)
KEGG drug D03207
Also called: Alglucosidase alfa (genetical recombination) (JAN); Lumizyme (TN); Myozyme (TN)

[Properties]
  Formula: C4758H7262N1274O1369S35
  Exact mass: 105270.8023
  Mol weight: 105336.62
  Type: Peptide Enzyme replacement therapy product
  Sequence: MGVRHPPCSH RLLAVCALVS LATAALLGHI LLHDFLLVPR ELSGSSPVLE ETHPAHQQGA SRPGPRDAQA HPGRPRAVPT QCDVPPNSRF DCAPDKAITQ EQCEARGCCY IPAKQGLQGA QMGQPWCFFP PSYPSYKLEN LSSSEMGYTA TLTRTTPTFF PKDILTLRLD VMMETENRLH FTIKDPANRR YEVPLETPRV HSRAPSPLYS VEFSEEPFGV IVHRQLDGRV LLNTTVAPLF FADQFLQLST SLPSQYITGL AEHLSPLMLS TSWTRITLWN RDLAPTPGAN LYGSHPFYLA LEDGGSAHGV FLLNSNAMDV VLQPSPALSW RSTGGILDVY IFLGPEPKSV VQQYLDVVGY PFMPPYWGLG FHLCRWGYSS TAITRQVVEN MTRAHFPLDV QWNDLDYMDS RRDFTFNKDG FRDFPAMVQE LHQGGRRYMM IVDPAISSSG PAGSYRPYDE GLRRGVFITN ETGQPLIGKV WPGSTAFPDF TNPTALAWWE DMVAEFHDQV PFDGMWIDMN EPSNFIRGSE DGCPNNELEN PPYVPGVVGG TLQAATICAS SHQFLSTHYN LHNLYGLTEA IASHRALVKA RGTRPFVISR STFAGHGRYA GHWTGDVWSS WEQLASSVPE ILQFNLLGVP LVGADVCGFL GNTSEELCVR WTQLGAFYPF MRNHNSLLSL PQEPYSFSEP AQQAMRKALT LRYALLPHLY TLFHQAHVAG ETVARPLFLE FPKDSSTWTV DHQLLWGEAL LITPVLQAGK AEVTGYFPLG TWYDLQTVPI EALGSLPPPP AAPREPAIHS EGQWVTLPAP LDTINVHLRA GYIIPLQGPG LTTTESRQQP MALAVALTKG GEARGELFWD DGESLEVLER GAYTQVIFLA RNNTIVNELV RVTSEGAGLQ LQKVTVLGVA TAPQQVLSNG VPVSNFTYSP DTKVLDICVS LLMGEQFLVS WC (Glycosylation sites: 140, 233, 390, 652, 882, 925)

[Efficacy]
  Lysosomal storage disease treatment, Enzyme replacement (alpha-glucosidase)

[Diseases]
  Pompe disease

[Targets]
  GAA* [HSA_VAR:2548v1]

[Pathways of the targets]
  Galactose metabolism (hsa00052)
  Starch and sucrose metabolism (hsa00500)
  Lysosome biogenesis (hsa04142)

[Networks]
  Glycogen metabolism (nt06017)

[Classification]
  Anatomical Therapeutic Chemical (ATC) classification > A ALIMENTARY TRACT AND METABOLISM > A16 OTHER ALIMENTARY TRACT AND METABOLISM PRODUCTS > A16A OTHER ALIMENTARY TRACT AND METABOLISM PRODUCTS > A16AB Enzymes > A16AB07 Alglucosidase alfa
  USP drug classification > Genetic, Enzyme, or Protein Disorder: Replacement, Modifiers, Treatment > Alglucosidase Alfa
  Therapeutic category of drugs in Japan > 3  Agents affecting metabolism > 39  Other agents affecting metabolism > 395  Enzyme preparations > 3959  Others
  Target-based classification of drugs > Enzymes > Hydrolases (EC3) > Glycosidases > GAA* [HSA_VAR:2548v1]
  New drug approvals in the USA [br08319.html] > New molecular entities and new therapeutic biological products
  New drug approvals in Europe [br08329.html] > European public assessment reports (EPAR) authorised medicine
  New drug approvals in Japan [br08318.html] > Drugs with new active ingredients
  New drug approvals in the USA, Europe and Japan [br08328.html] > Approval dates by FDA, EMA and PMDA
  Pharmacogenomic biomarkers [br08341.html] > Germline mutations in genetic disorder treatments

[Comment]
  Therapeutic category: 3959
  ATC code: A16AB07
  Product: D03207<JP/US>

[Cross-references]
  CAS: 420784-05-0
  PubChem: 17397361
